A compound

## Properties
* Formula: C34H32FeN4O4
* Exact mass: 616.1773
* Mol weight: 616.49

## Reactions
* Protoporphyrin + Fe2+ <=> this compound + 2 H+ (R00310, EC 4.98.1.1)
* this compound + 3 [Reduced NADPH---hemoprotein reductase] + 3 Oxygen <=> Biliverdin + CO + Fe2+ + 3 [Oxidized NADPH---hemoprotein reductase] + 3 H2O (R00311, EC 1.14.14.18)
* this compound <=> Cytochrome a (R00312)
* this compound <=> Catalase (R00313)
* this compound <=> Peroxidase (R00314)
* Cytochrome c <=> Apocytochrome c + this compound (R02480, EC 4.4.1.17)
* Hemoglobin <=> Globin + this compound (R03684)
* Myoglobin <=> Globin + this compound (R04977)
* this compound + H2O + trans,trans-Farnesyl diphosphate <=> Heme O + Diphosphate (R07411, EC 2.5.1.141)
* this compound + 5 Reduced acceptor + 4 Oxygen <=> 5-Oxo-delta-bilirubin + Fe2+ + Formaldehyde + 5 Acceptor + 4 H2O (R10468, EC 1.14.99.48)
* this compound + 5 Reduced acceptor + 4 Oxygen <=> 15-Oxo-beta-bilirubin + Fe2+ + Formaldehyde + 5 Acceptor + 4 H2O (R10510, EC 1.14.99.48)
* Fe-coproporphyrin III + 2 Hydrogen peroxide <=> this compound + 2 CO2 + 4 H2O (R11522, EC 1.3.98.5)
* this compound + 6 Reduced ferredoxin + 3 Oxygen + 6 H+ <=> Biliverdin + Fe2+ + CO + 6 Oxidized ferredoxin + 3 H2O (R11579, EC 1.14.15.20)
* 2 S-Adenosyl-L-methionine + this compound + 2 Reduced flavodoxin <=> S-Adenosyl-L-homocysteine + L-Methionine + 5'-Deoxyadenosine + Anaerobilin + Fe2+ + 2 Oxidized flavodoxin (R11700, EC 2.1.1.342)
* this compound + 3 Reduced acceptor + 3 Oxygen <=> Mycobilin a + Fe2+ + 3 Acceptor + 3 H2O (R11741, EC 1.14.99.57)
* this compound + 3 Reduced acceptor + 3 Oxygen <=> Mycobilin b + Fe2+ + 3 Acceptor + 3 H2O (R11742, EC 1.14.99.57)
* this compound + 3 Reduced acceptor + 3 Oxygen <=> Biliverdin-IX-delta + CO + Fe2+ + 3 Acceptor + 3 H2O (R11816, EC 1.14.99.58)
* this compound + 3 Reduced acceptor + 3 Oxygen <=> Biliverdin-IX-beta + CO + Fe2+ + 3 Acceptor + 3 H2O (R11817, EC 1.14.99.58)
* Fe-coproporphyrin III + 2 S-Adenosyl-L-methionine <=> this compound + 2 CO2 + 2 5'-Deoxyadenosine + 2 L-Methionine (R12002, EC 1.3.98.6)
* Harderoheme III + Hydrogen peroxide <=> this compound + CO2 + 2 H2O (R12455, EC 1.3.98.5)

## Pathways
* Porphyrin metabolism (map00860)
* Biosynthesis of plant secondary metabolites (map01060)
* Metabolic pathways (map01100)
* Biosynthesis of secondary metabolites (map01110)
* Biosynthesis of cofactors (map01240)
* ABC transporters (map02010)
* Integrated stress response (ISR) signaling pathway (map04156)
* Ferroptosis (map04216)
* Mineral absorption (map04978)

## Modules
* Heme biosynthesis, plants and bacteria, glutamate => this compound (M00121)
* Heme biosynthesis, archaea, siroheme => this compound (M00847)
* Heme biosynthesis, animals and fungi, glycine => this compound (M00868)
* Heme biosynthesis, bacteria, glutamyl-tRNA => coproporphyrin III => this compound (M00926)

## Networks
* Heme biosynthesis (nt06011)

## Classification
* Compounds with biological roles > Vitamins and cofactors > Cofactors > Coenzymes

Name of this compound: Heme
KEGG compound C00032
Also called: Haem; Protoheme; Heme B; Protoheme IX

## Cross-references
* CAS: 14875-96-8
* PubChem: 3334
* ChEBI: 17627 26355 30413
* PDB-CCD: HEM[PDBj]
